ureidoglycolate lyase
Rhea reaction RHEA:11304

Enzyme classification: EC 4.3.2.3, ureidoglycolate lyase
Equation: (S)-ureidoglycolate = urea + glyoxylate
Left side:
- (S)-ureidoglycolate [(−)-ureidoglycolate]: CHEBI:57296; formula C3H5N2O4, charge -1; SMILES NC(=O)N[C@@H](O)C(=O)[O-]
Right side:
- urea: CHEBI:16199; formula CH4N2O, charge 0; SMILES NC(N)=O
- glyoxylate: CHEBI:36655; formula C2HO3, charge -1; SMILES O=CC(=O)[O-]
Reaction SMILES (left to right): NC(=O)N[C@@H](O)C(=O)[O-]>>NC(N)=O.[H]C(=O)C(=O)[O-]
Status: approved, chemically balanced.
Gene Ontology function: GO:0050385 ureidoglycolate lyase activity
Cross-references: EcoCyc UREIDOGLYCOLATE-LYASE-RXN; MetaCyc UREIDOGLYCOLATE-LYASE-RXN; KEGG R00776

Enzymes curated in Swiss-Prot (81 proteins, 79 organisms):
- Danio rerio (Zebrafish) (Brachydanio rerio): ugl, Ureidoglycolate lyase (A0A0R4IAX5; physiological direction left-to-right; experimental; PMID:37043529)
- Escherichia coli (strain K12 / DH10B): allA, Ureidoglycolate lyase (B1XFU0; experimental; PMID:19935661)
- Escherichia coli (strain K12): allA, Ureidoglycolate lyase (P77731; experimental; PMID:24107613)
- Saccharomyces cerevisiae (strain ATCC 204508 / S288c) (Baker's yeast): DAL3, Ureidoglycolate lyase (P32459; experimental; PMID:3915539)
- Agrobacterium fabrum (strain C58 / ATCC 33970) (Agrobacterium tumefaciens (strain C58)): allA, Ureidoglycolate lyase (Q8UD04; by sequence model); Atu1409, Putative ureidoglycolate lyase (Q8UFI8)
- Azotobacter vinelandii (strain DJ / ATCC BAA-1303): allA, Ureidoglycolate lyase (C1DFA8; by sequence model)
- Brucella abortus (strain 2308): allA, Ureidoglycolate lyase (Q2YMM3; by sequence model)
- Brucella abortus (strain S19): allA, Ureidoglycolate lyase (B2SA00; by sequence model)
- Brucella abortus biovar 1 (strain 9-941): allA, Ureidoglycolate lyase (Q57EL6; by sequence model)
- Brucella anthropi (strain ATCC 49188 / DSM 6882 / CCUG 24695 / JCM 21032 / LMG 3331 / NBRC 15819 / NCTC 12168 / Alc 37) (Ochrobactrum anthropi): allA, Ureidoglycolate lyase (A6WWR5; by sequence model)
- Brucella canis (strain ATCC 23365 / NCTC 10854 / RM-666): allA, Ureidoglycolate lyase (A9M929; by sequence model)
- Brucella melitensis biotype 1 (strain ATCC 23456 / CCUG 17765 / NCTC 10094 / 16M): allA, Ureidoglycolate lyase (Q8YFU0; by sequence model)
- Brucella melitensis biotype 2 (strain ATCC 23457): allA, Ureidoglycolate lyase (C0RHL3; by sequence model)
- Brucella ovis (strain ATCC 25840 / 63/290 / NCTC 10512): allA, Ureidoglycolate lyase (A5VP72; by sequence model)
- Brucella suis (strain ATCC 23445 / NCTC 10510): allA, Ureidoglycolate lyase (B0CKJ0; by sequence model)
- Brucella suis biovar 1 (strain 1330): allA, Ureidoglycolate lyase (P59284; by sequence model)
- Burkholderia cepacia (Pseudomonas cepacia): allA, Ureidoglycolate lyase (Q9AP01; by sequence model)
- Burkholderia mallei (strain ATCC 23344): allA, Ureidoglycolate lyase (Q62JH1; by sequence model)
- Burkholderia mallei (strain NCTC 10229): allA, Ureidoglycolate lyase (A2SBC3; by sequence model)
- Burkholderia mallei (strain NCTC 10247): allA, Ureidoglycolate lyase (A3MKP1; by sequence model)
- Burkholderia mallei (strain SAVP1): allA, Ureidoglycolate lyase (A1V517; by sequence model)
- Chelativorans sp. (strain BNC1): allA, Ureidoglycolate lyase (Q11EH0; by sequence model)
- Escherichia coli (strain 55989 / EAEC): allA, Ureidoglycolate lyase (B7L7D2; by sequence model)
- Escherichia coli (strain ATCC 8739 / DSM 1576 / NBRC 3972 / NCIMB 8545 / WDCM 00012 / Crooks): allA, Ureidoglycolate lyase (B1IZ95; by sequence model)
- Escherichia coli (strain K12 / MC4100 / BW2952): allA, Ureidoglycolate lyase (C4ZUV5; by sequence model)
- Escherichia coli (strain SE11): allA, Ureidoglycolate lyase (B6I0F6; by sequence model)
- Escherichia coli (strain SMS-3-5 / SECEC): allA, Ureidoglycolate lyase (B1LKC4; by sequence model)
- Escherichia coli (strain UTI89 / UPEC): allA, Ureidoglycolate lyase (Q1RF29; by sequence model)
- Escherichia coli O127:H6 (strain E2348/69 / EPEC): allA, Ureidoglycolate lyase (B7UKI3; by sequence model)
- Escherichia coli O139:H28 (strain E24377A / ETEC): allA, Ureidoglycolate lyase (A7ZIR2; by sequence model)
- Escherichia coli O157:H7: allA, Ureidoglycolate lyase (P63486; by sequence model)
- Escherichia coli O157:H7 (strain EC4115 / EHEC): allA, Ureidoglycolate lyase (B5YPM2; by sequence model)
- Escherichia coli O17:K52:H18 (strain UMN026 / ExPEC): allA, Ureidoglycolate lyase (B7N960; by sequence model)
- Escherichia coli O1:K1 / APEC: allA, Ureidoglycolate lyase (A1A8H1; by sequence model)
- Escherichia coli O45:K1 (strain S88 / ExPEC): allA, Ureidoglycolate lyase (B7ME28; by sequence model)
- Escherichia coli O6:H1 (strain CFT073 / ATCC 700928 / UPEC): allA, Ureidoglycolate lyase (Q8FK65; by sequence model)
- Escherichia coli O6:K15:H31 (strain 536 / UPEC): allA, Ureidoglycolate lyase (Q0TKD6; by sequence model)
- Escherichia coli O8 (strain IAI1): allA, Ureidoglycolate lyase (B7M4K9; by sequence model)
- Escherichia coli O81 (strain ED1a): allA, Ureidoglycolate lyase (B7MQL7; by sequence model)
- Escherichia coli O9:H4 (strain HS): allA, Ureidoglycolate lyase (A7ZXF9; by sequence model)
- Mesorhizobium japonicum (strain LMG 29417 / CECT 9101 / MAFF 303099) (Mesorhizobium loti (strain MAFF 303099)): allA, Ureidoglycolate lyase (Q98CJ0; by sequence model)
- Pseudomonas aeruginosa (strain ATCC 15692 / DSM 22644 / CIP 104116 / JCM 14847 / LMG 12228 / 1C / PRS 101 / PAO1): allA, Ureidoglycolate lyase (Q9I3J9; by sequence model)
- Pseudomonas aeruginosa (strain LESB58): allA, Ureidoglycolate lyase (B7UW34; by sequence model)
- Pseudomonas aeruginosa (strain UCBPP-PA14): allA, Ureidoglycolate lyase (Q02JZ7; by sequence model)
- Pseudomonas entomophila (strain DSM 28517 / CCUG 61470 / CECT 7985 / L48): allA, Ureidoglycolate lyase (Q1ICT0; by sequence model)
- Pseudomonas fluorescens (strain ATCC BAA-477 / NRRL B-23932 / Pf-5): allA, Ureidoglycolate lyase (Q4K8H2; by sequence model)
- Pseudomonas fluorescens (strain Pf0-1): allA, Ureidoglycolate lyase (Q3KFL0; by sequence model)
- Pseudomonas fluorescens (strain SBW25): allA, Ureidoglycolate lyase (C3K0A8; by sequence model)
- Pseudomonas paraeruginosa (strain DSM 24068 / PA7) (Pseudomonas aeruginosa (strain PA7)): allA, Ureidoglycolate lyase (A6V7Z0; by sequence model)
- Pseudomonas putida (strain ATCC 47054 / DSM 6125 / CFBP 8728 / NCIMB 11950 / KT2440): allA, Ureidoglycolate lyase (P59285; by sequence model)
- Pseudomonas putida (strain ATCC 700007 / DSM 6899 / JCM 31910 / BCRC 17059 / LMG 24140 / F1): allA, Ureidoglycolate lyase (A5W0S6; by sequence model)
- Pseudomonas putida (strain GB-1): allA, Ureidoglycolate lyase (B0KPY7; by sequence model)
- Pseudomonas putida (strain W619): allA, Ureidoglycolate lyase (B1JC20; by sequence model)
- Pseudomonas savastanoi pv. phaseolicola (strain 1448A / Race 6) (Pseudomonas syringae pv. phaseolicola (strain 1448A / Race 6)): allA, Ureidoglycolate lyase (Q48KS5; by sequence model)
- Pseudomonas syringae pv. syringae (strain B728a): allA, Ureidoglycolate lyase (Q4ZVG9; by sequence model)
- Pseudomonas syringae pv. tomato (strain ATCC BAA-871 / DC3000): allA, Ureidoglycolate lyase (Q87YX3; by sequence model)
- Rhizobium etli (strain ATCC 51251 / DSM 11541 / JCM 21823 / NBRC 15573 / CFN 42): allA, Ureidoglycolate lyase (Q2K5I1; by sequence model)
- Rhizobium etli (strain CIAT 652): allA, Ureidoglycolate lyase (B3PW72; by sequence model)
- Rhizobium leguminosarum bv. trifolii (strain WSM2304): allA, Ureidoglycolate lyase (B5ZZ10; by sequence model)
- Rhizobium meliloti (strain 1021) (Ensifer meliloti) (Sinorhizobium meliloti): allA2, Ureidoglycolate lyase 2 (Q92TW1; by sequence model); allA1, Ureidoglycolate lyase 1 (Q92UG4; by sequence model)
- Rhodobacter capsulatus (strain ATCC BAA-309 / NBRC 16581 / SB1003): allA, Ureidoglycolate lyase (O68109; by sequence model)
- Salmonella agona (strain SL483): allA, Ureidoglycolate lyase (B5EYB6; by sequence model)
- Salmonella dublin (strain CT_02021853): allA, Ureidoglycolate lyase (B5FLM6; by sequence model)
- Salmonella enteritidis: allA, Ureidoglycolate lyase (Q9S4Y6; by sequence model)
- Salmonella enteritidis PT4 (strain P125109): allA, Ureidoglycolate lyase (B5QUS9; by sequence model)
- Salmonella gallinarum (strain 287/91 / NCTC 13346): allA, Ureidoglycolate lyase (B5R639; by sequence model)
- Salmonella heidelberg (strain SL476): allA, Ureidoglycolate lyase (B4T9K8; by sequence model)
- Salmonella newport (strain SL254): allA, Ureidoglycolate lyase (B4SXM1; by sequence model)
- Salmonella paratyphi A (strain AKU_12601): allA, Ureidoglycolate lyase (B5BD17; by sequence model)
- Salmonella paratyphi A (strain ATCC 9150 / SARB42): allA, Ureidoglycolate lyase (Q5PCF4; by sequence model)
- Salmonella paratyphi B (strain ATCC BAA-1250 / SPB7): allA, Ureidoglycolate lyase (A9MW53; by sequence model)
- Salmonella typhimurium (strain LT2 / SGSC1412 / ATCC 700720): allA, Ureidoglycolate lyase (Q8ZR87; by sequence model)
- Schizosaccharomyces pombe (strain 972 / ATCC 24843) (Fission yeast): SPAC19G12.04, Ureidoglycolate lyase (O13843)
- Shigella boydii serotype 18 (strain CDC 3083-94 / BS512): allA, Ureidoglycolate lyase (B2TTA4; by sequence model)
- Shigella boydii serotype 4 (strain Sb227): allA, Ureidoglycolate lyase (Q324Z1; by sequence model)
- Shigella dysenteriae serotype 1 (strain Sd197): allA, Ureidoglycolate lyase (Q32J98; by sequence model)
- Shigella flexneri: allA, Ureidoglycolate lyase (P63487; by sequence model)
- Shigella flexneri serotype 5b (strain 8401): allA, Ureidoglycolate lyase (Q0T788; by sequence model)
- Stutzerimonas stutzeri (strain A1501) (Pseudomonas stutzeri): allA, Ureidoglycolate lyase (A4VP33; by sequence model)

Literature: PMID:19935661, PMID:6030341
